Organism: Bartonella henselae (strain ATCC 49882 / DSM 28221 / CCUG 30454 / Houston 1) (Rochalimaea henselae)

Sub-pathway: (S)-dihydroorotate from bicarbonate
Step 1 of 3: Carbamoyl phosphate synthase small chain, gene carA (BH11590), UniProt Q6G5M0, EC 6.3.5.5
  hydrogencarbonate + L-glutamine + 2 ATP + H2O = carbamoyl phosphate + L-glutamate + 2 ADP + phosphate + 2 H(+) [RHEA:18633]
  L-glutamine + H2O = L-glutamate + NH4(+) [RHEA:15889]
  Function: Small subunit of the glutamine-dependent carbamoyl phosphate synthetase (CPSase). CPSase catalyzes the formation of carbamoyl phosphate from the ammonia moiety of glutamine, carbonate, and phosphate donated by ATP, constituting the first step of 2 biosynthetic pathways, one leading to arginine and/or urea and the other to pyrimidine nucleotides. The small subunit (glutamine amidotransferase) binds and cleaves glutamine to supply the large subunit with the substrate ammonia.
  Evidence for the pathway: by sequence model
Step 2 of 3: Aspartate carbamoyltransferase catalytic subunit, gene pyrB (BH08200), UniProt Q6G3F3, EC 2.1.3.2
  carbamoyl phosphate + L-aspartate = N-carbamoyl-L-aspartate + phosphate + H(+) [RHEA:20013]
  Function: Catalyzes the condensation of carbamoyl phosphate and aspartate to form carbamoyl aspartate and inorganic phosphate, the committed step in the de novo pyrimidine nucleotide biosynthesis pathway.
  Evidence for the pathway: by sequence model

Sub-pathway: orotate from (S)-dihydroorotate (quinone route)
Step 1 of 1: Dihydroorotate dehydrogenase (quinone), gene pyrD (BH03870), UniProt Q6G4F7, EC 1.3.5.2
  (S)-dihydroorotate + a quinone = orotate + a quinol [RHEA:30187]
  Cofactors: FMN
  Location: Cell membrane; Peripheral membrane protein
  Function: Catalyzes the conversion of dihydroorotate to orotate with quinone as electron acceptor.
  Evidence for the pathway: by sequence model

Sub-pathway: UMP from orotate
Step 1 of 2: Orotate phosphoribosyltransferase, gene pyrE (BH05050), UniProt Q6G463, EC 2.4.2.10
  orotidine 5'-phosphate + diphosphate = orotate + 5-phospho-alpha-D-ribose 1-diphosphate [RHEA:10380]
  Cofactors: Mg(2+)
  Evidence for the pathway: by sequence model

Pathway: UMP biosynthesis via de novo pathway (pyrimidine metabolism) in Bartonella henselae (strain ATCC 49882 / DSM 28221 / CCUG 30454 / Houston 1) (Rochalimaea henselae).
